MNXR191280: reaction in the MetaNetX namespace

Reaction: Cembrene (MNXM1364145) = (2E,6E,10E)-geranylgeranyl diphosphate (MNXM728266)
Not balanced or not checked.

The same reaction in each source database:
- KEGG R06321: Geranylgeranyl diphosphate <=> Cembrene
